A compound

## Properties
Formula: C10H13Cl2FN2O2S2
Exact mass: 345.9780
Mol weight: 347.26

## Classification
Pesticides > Pesticides > Fungicides > Amide fungicides

Name of this compound: Tolylfluanid
KEGG compound C18899

## Cross-references
CAS: 731-27-1
PubChem: 124489571
ChEBI: 75182
